MNXR162257: Phospholipase D (18:0/18:3(9Z,12Z,15Z)) (phosphatidylethanolamine)

Reaction: 1-octadecanoyl-2-9,12,15-octadecatrienoyl-sn-glycerol-3-phosphate + ethanolamine = Phosphatidylethanolamine(18:0/18:3(9Z,12Z,15Z)) + H2O
Not balanced or not checked.
Compounds:
- 1-octadecanoyl-2-9,12,15-octadecatrienoyl-sn-glycerol-3-phosphate (MNXM1093548; biggM:pa180183n3)
- ethanolamine (MNXM218; chebi:57603), C2H8NO, charge 1, SMILES [NH3+]CCO
- Phosphatidylethanolamine(18:0/18:3(9Z,12Z,15Z)) (MNXM1093870; biggM:pe180183n3)
- H2O (WATER; mnx:WATER), H2O, charge 0, SMILES [H]O[H]

The same reaction in each source database:
- BiGG PLDPE_STC_ALNA_c (Phospholipase D (18:0/18:3(9Z,12Z,15Z)) (phosphatidylethanolamine)): Ethanolamine + H+ + 1-octadecanoyl-2-9,12,15-octadecatrienoyl-sn-glycerol-3-phosphate = H2O H2O + Phosphatidylethanolamine(18:0/18:3(9Z,12Z,15Z))
